Reaction: phosphatidylethanolamine dihexadec-9enoyl [side 1] + H(+) [side 2] + ADP [side 2] + phosphate [side 2] = phosphatidylethanolamine dihexadec-9enoyl [side 2] + ATP [side 2] + H2O [side 2]
Mass and charge balanced. Transport between compartments.
Compounds:
- phosphatidylethanolamine dihexadec-9enoyl (MNXM1945; seedM:cpd15532)
- H(+) (MNXM1; mnx:PROTON), H, charge 1, SMILES [H+]
- ADP (MNXM40333; chebi:456216), C10H12N5O10P2, charge -3, SMILES NC1=NC=NC2=C1N=CN2[C@@H]1O[C@H](COP(=O)([O-])OP(=O)([O-])[O-])[C@@H](O)[C@H]1O
- phosphate (MNXM9; chebi:43474), HO4P, charge -2, SMILES [H]OP(=O)([O-])[O-]
- ATP (MNXM3; chebi:30616), C10H12N5O13P3, charge -4, SMILES NC1=NC=NC2=C1N=CN2[C@@H]1O[C@H](COP(=O)([O-])OP(=O)([O-])OP(=O)([O-])[O-])[C@@H](O)[C@H]1O
- H2O (WATER; mnx:WATER), H2O, charge 0, SMILES [H]O[H]

The same reaction in each source database:
- ModelSEED: H2O [inside] + ATP [inside] + phosphatidylethanolamine dihexadec-9enoyl [inside] = ADP [inside] + Phosphate [inside] + H+ [inside] + phosphatidylethanolamine dihexadec-9enoyl [outside]

Names: phosphatidylethanolamine transport via ABC system (n-C16:1, periplasm); PE161abcpp; phosphatidylethanolamine transport via ABC system (n-C16:1)

Source identifiers: ModelSEED rxn09077
MetaNetX MNXR135921
